Pathway figure: Model for the overall disruption of IFN responses by SFTSV through NSs hijacking of signaling proteins in IBs
Paper: Disruption of Type I Interferon Signaling by the Nonstructural Protein of Severe Fever with Thrombocytopenia Syndrome Virus via the Hijacking of STAT2 and STAT1 into Inclusion Bodies. Yun-Jia Ning, et al. J Virol. 2015 Apr 15;89(8):4227-4236. PMC4442386, F8
Candidate Homo sapiens genes, from OCR of the figure and alias matching: STAT2, TBK1, STAT1, IRF3, IRF9

Caption: Model for the overall disruption of IFN responses by SFTSV through NSs hijacking of signaling proteins in IBs. Type I IFN response is initiated by the recognition of viral infection by PRRs, followed by the recruitment and activation of crucial kinases, such as TBK1/IKKε. The kinases then activate transcription factors, including IRF3, leading to the IFN induction. Secreted IFNs bind to their receptors (IFNARs) on the cell surface, initiating JAK-STAT signaling and mounting expression of antiviral ISGs. Both TBK1/IKKε in the IFN induction pathway and also STAT2/STAT1 in IFN signaling are sequestrated in viral IBs by SFTSV, resulting in an overall disruption of IFN responses. PM, plasma membrane.
